EC 5.6.2.2: DNA topoisomerase (ATP-hydrolysing) (BRENDA) (part 4 of 13)

Sengupta, T.; Mukherjee, M.; Das, A.; Mandal, C.; Das, R.; Mukherjee, T.; Majumder, H.K. Characterization of the ATPase activity of topoisomerase II from Leishmania donovani and identification of residues conferring resistance to etoposide (2005), Biochem. J., 390, 419-426.
Organisms: Leishmania donovani
Protein: TOP2 (Q9XZN0)
Substrates and products: supercoiled DNA + ATP + H2O -> catenated DNA networks + ADP + phosphate
Metals and ions: KCl; Mg2+ (required by the N-terminal domain for ATPase activity); NaCl
Inhibitors (-): etoposide (traps the enzyme in a covalent complex with DNA, competes with ATP for the N-terminal binding site, binding involves N65, V77, Y127, N128, and N96, inhibits the ATPase activity of the recombinant N-terminal domain by 73% at 0.01 mM, molecular docking analysis, overview); luteolin (inhibits the ATPase activity of the recombinant N-terminal domain by 57% at 0.02 mM); no inhibition of ATPase activity by dihydrobetulinic acid, a pentacyclic triterpenoid derivative
Ki: 0.002 mM for etoposide (pH 7.5, 30°C, recombinant N-terminal domain, inhibition of ATPase activity)
KM: 0.33 mM for ATP (pH 7.5, 30°C, recombinant N-terminal domain, ATPase activity)
Variants: D130G (site-directed mutagenesis, reduced ATPase activity compared to the wild-type); E155F (site-directed mutagenesis, mutation of ATP binding pocket residue in the N-terminal domain, no reduction of ATPase activity compared to the wild-type, altered etoposide binding compared the wild-type); G140D (site-directed mutagenesis, reduced ATPase activity compared to the wild-type); K123A (site-directed mutagenesis, mutation of ATP binding pocket residue in the N-terminal domain, no reduction of ATPase activity compared to the wild-type, altered etoposide binding compared the wild-type); N65K (site-directed mutagenesis, mutation of ATP binding pocket residue in the N-terminal domain, no reduction of ATPase activity compared to the wild-type, no inhibition of the mutant by etoposide); N68K (site-directed mutagenesis, reduced ATPase activity compared to the wild-type); N69K (site-directed mutagenesis, mutation of ATP binding pocket residue in the N-terminal domain, reduced ATPase activity compared to the wild-type); N96K (site-directed mutagenesis, mutation of ATP binding pocket residue in the N-terminal domain, no reduction of ATPase activity compared to the wild-type, no inhibition of the mutant by etoposide)
Subunits: x * 43000, recombinant N-terminal enzyme domain, SDS-PAGE; the recombinant 43 kDa N-terminal domain of the enzyme forms a dimer which is stable in absence or presence of nucleotides, structure modeling, overview
Molecular weight: 43000 Da (x * 43000, recombinant N-terminal enzyme domain, SDS-PAGE)
pH optimum: 7.5 (ATPase assay at)
Temperature optimum: 30 °C (ATPase assay at)
Cloning: expression of the His-tagged wild-type and mutant 43 kDa N-terminal domains of the enzyme in Escherichia coli strain BL21(DE3)
Purification: recombinant His-tagged wild-type and mutant 43 kDa N-terminal domains of the enzyme from Escherichia coli strain BL21(DE3) by nickel affinity and phosphocellulose chromatography
Names used: Topoisomerase II

Bal, C.; Baldeyrou, B.; Moz, F.; Lansiaux, A.; Colson, P.; Kraus-Berthier, L.; Leonce, S.; Pierre, A.; Boussard, M.F.; Rousseau, A.; Wierzbicki, M.; Bailly, C. Novel antitumor indenoindole derivatives targeting DNA and topoisomerase II (2004), Biochem. Pharmacol., 68, 1911-1922.
Organisms: Homo sapiens
Substrates and products: supercoiled pKMp27 DNA + ATP + H2O -> ? (relaxation of supercoiled pKMp27 DNA)
Metals and ions: Mg2+
Inhibitors (-): cytotoxic effects of inhibitors on K562 and K562adr tumor cells, overview; S35047 (a phenyl derivative of 8-[2-(dialkylamino)ethoxy]-2,3-dimethoxy-5H-10H-indenol[1,2-b]indol-10-one-O-propynyl-oxime core structure, inhibition of topoisomerase II, intercalation with DNA causes cytoxic activity); S35794 (a derivative of 8-[2-(dialkylamino)ethoxy]-2,3-dimethoxy-5H-10H-indenol[1,2-b]indol-10-one-O-propynyl-oxime core structure, inhibition of topoisomerase II, intercalation with DNA causes cytoxic activity); S36699 (a derivative of 8-[2-(dialkylamino)ethoxy]-2,3-dimethoxy-5H-10H-indenol[1,2-b]indol-10-one-O-propynyl-oxime core structure, inhibition of topoisomerase II, intercalation with DNA causes cytoxic activity); S36888 (a derivative of 8-[2-(dialkylamino)ethoxy]-2,3-dimethoxy-5H-10H-indenol[1,2-b]indol-10-one-O-propynyl-oxime core structure, inhibition of topoisomerase II, intercalation with DNA causes cytoxic activity); S36889 (a derivative of 8-[2-(dialkylamino)ethoxy]-2,3-dimethoxy-5H-10H-indenol[1,2-b]indol-10-one-O-propynyl-oxime core structure, inhibition of topoisomerase II, intercalation with DNA causes cytoxic activity)
Source tissue: K-562 cell (chronic myeloid leukemia cell line); K-562adr cell (adriamycin-resistant K562 cell line)
pH optimum: 7.1 (in vivo cytotoxic assay at); 7.8 (in vitro assay at)
Temperature optimum: 37 °C (assay at)
Names used: Topoisomerase II

Bromberg, K.D.; Velez-Cruz, R.; Burgin, A.B.; Osheroff, N. DNA ligation catalyzed by human topoisomerase II alpha (2004), Biochemistry, 43, 13416-13423.
Organisms: Homo sapiens
Reaction and mechanism: ATP-dependent breakage, passage and rejoining of double-stranded DNA (active site Y805)
Natural substrates and products: the enzyme is essential for genomic integrity
Substrates and products: dsDNA + ATP + H2O -> ? (cleavage of dsDNA, religation of dsDNA, ligation by the enzyme of the two strands of a double helix in a nonconcerted fashion, ligation of a nicked oligonucleotide in which the 5'-terminal phosphate at the nick is activated by covalent attachment to 4-nitrophenol, the active site Tyr805 is not important for catalysis of ligation)
Cofactors: ATP
Metals and ions: Ca2+ (preferred divalent cation); Mg2+ (shows 2-2.5fold less activity compared to Ca2+)
Specific activity: development of an assay method for ligation activity determination independent of DNA cleavage prior to ligation
Localisation: nucleus
Variants: R804A (site-directed mutagenesis, residue next to active site tyrosine, mutation only slightly influences the ligation reaction); Y805A (site-directed mutagenesis, active site residue mutant, mutant shows reduced ligation activity compared to the wild-type enzyme); Y805C (site-directed mutagenesis, active site residue mutant, mutant shows increased ligation activity compared to the wild-type enzyme); Y805F (site-directed mutagenesis, active site residue mutant, mutant shows increased ligation activity compared to the wild-type enzyme); Y805H (site-directed mutagenesis, active site residue mutant, mutant shows increased ligation activity compared to the wild-type enzyme)
pH optimum: 7.9 (assay at)
Temperature optimum: 37 °C (assay at)
Cloning: expression of wild-type and mutant enzymes in Saccharomyces cerevisiae
Names used: topoisomerase II alpha

Baldwin, E.L.; Byl, J.A.; Osheroff, N. Cobalt enhances DNA cleavage mediated by human topoisomerase II alpha in vitro and in cultured cells (2004), Biochemistry, 43, 728-735.
Organisms: Homo sapiens
Natural substrates and products: DNA + ATP + H2O -> DNA + ADP + phosphate (cleavage, relaxation, decatenation, and religation of DNA)
Substrates and products: kinetoplast DNA + ATP + H2O -> ? (decatenation of kinetoplast DNA)
Cofactors: ATP
Metals and ions: Ba2+ (slightly activating above 5 mM); Ca2+ (activating at 1-5 mM); Cd2+ (activates up to 1 mM, inhibits above 1 mM); Co2+ (highly activating at 1-5 mM, enhances DNA cleavage mediated by topoisomerase II alpha in vitro and in cultured cells, 6-13fold higher activity in DNA cleavage compared to Mg2+, but reduced DNA ligation activity); Mg2+ (slightly activating above 5 mM); Mn2+ (highly activating at 1-5 mM); activity with divalent cations, overview, the enzyme inhibition by etoposide is not influenced by the divalent cation; Sr2+ (slightly activating above 5 mM)
Inhibitors (-): etoposide (anti-cancer drug, the enzyme inhibition by etoposide is not influenced by the divalent cation)
Localisation: nucleus
Source tissue: MCF-7 cell (breast adenocarcinoma cell line)
pH optimum: 7.9 (assay at)
Temperature optimum: 37 °C (assay at)
Names used: topoisomerase II alpha

Dickey, J.S.; Osheroff, N. Impact of the C-terminal domain of topoisomerase IIalpha on the DNA cleavage activity of the human enzyme (2005), Biochemistry, 44, 11546-11554.
Organisms: Homo sapiens
Natural substrates and products: dsDNA + ATP + H2O -> ? (breakage, passage, decatenation, and rejoining of dsDNA)
Substrates and products: kinetoplast DNA + ATP + H2O -> ? (breakage, passage, decatenation, and rejoining of kinetoplast DNA, kinetoplast DNA isolated from Crithidia fasciculata, recombinant wild-type and truncation mutant Top2alphaDELTA1175, mechanisms); the enzyme reaction is modulated by the C-terminus of the enzyme, which is also responsible for sensitivity to anti-cancer drugs; negatively supercoiled pBR322 DNA + ATP + H2O -> ? (breakage, passage, decatenation, and rejoining of negatively supercoiled pBR322 DNA, recombinant wild-type and truncation mutant Top2alphaDELTA1175, mechanisms)
Cofactors: ATP (dependent on)
Metals and ions: KCl; Mg2+
Inhibitors (-): amsacrine; CP-115953; EDTA (at 77 mM); etoposide; the C-terminus of the enzyme is responsible for sensitivity to anticancer drugs; SDS (0.5%)
Variants: construction of a truncation mutant Top2alphaDELTA1175 cleaved at residue 1175, which shows 2-3fold increased DNA cleavage activity but reduced overall activity, and also a reduced response to anticancer drugs
Subunits: coordination between subunits of wild-type and truncation mutant Top2alphaDELTA1175, overview
pH optimum: 7.9 (assay at)
Temperature optimum: 37 °C (assay at)
Cloning: expression of wild-type and truncation mutant Top2alphaDELTA1175 in Saccharomyces cerevisiae strain JEL-1DELTAtop1
Names used: Top2alpha; topoisomerase IIalpha

Dickey, J.S.; Van Eantten, J.L.; Osheroff, N. DNA methylation impacts the cleavage activity of Chlorella virus topoisomerase II (2005), Biochemistry, 44, 15378-15386.
Organisms: Chlorella virus Marburg, Paramecium bursaria Chlorella virus 1
Protein: i.e. CVM-1 [Chlorella virus Marburg]; i.e. PBCV-1 [Paramecium bursaria Chlorella virus 1]
Natural substrates and products: dsDNA + ATP + H2O -> ? (breakage, passage, decatenation, and rejoining of dsDNA) [Paramecium bursaria Chlorella virus 1, Chlorella virus Marburg]
Substrates and products: CVM-1 viral DNA + ATP + H2O -> ? (breakage, passage, decatenation, and rejoining of CVM-1 viral DNA, viral DNA contains 10% N6-methyladenine and 42% 5-methylcytosine, 4fold decreased activity compared to unmodified DNA) [Chlorella virus Marburg]; dsDNA + ATP + H2O -> ? (breakage, passage, decatenation, and rejoining of dsDNA, very high DNA cleavage activity of the viral type enzyme) [Paramecium bursaria Chlorella virus 1, Chlorella virus Marburg]; the enzyme binds unmodified DNA and DNA containing N6-methyladenine and 5-methylcytosine to the same extent [Paramecium bursaria Chlorella virus 1, Chlorella virus Marburg]; PBCV-1 viral DNA + ATP + H2O -> ? (breakage, passage, decatenation, and rejoining of PBCV-1 viral DNA, viral DNA contains N6-methyladenine and 5-methylcytosine, decreased activity compared to unmodified DNA) [Paramecium bursaria Chlorella virus 1]
Cofactors: ATP [Paramecium bursaria Chlorella virus 1, Chlorella virus Marburg]
Metals and ions: KCl [Paramecium bursaria Chlorella virus 1, Chlorella virus Marburg]; Mg2+ (required for cleavage) [Paramecium bursaria Chlorella virus 1, Chlorella virus Marburg]; NaCl [Paramecium bursaria Chlorella virus 1]
Inhibitors (-): 5-methylcytosine in DNA has a weak effect on enzyme DNA scission activity, 5mC has a 42% content in viral DNA [Chlorella virus Marburg]; 5-methylcytosine in DNA has a weak effect on enzyme DNA scission activity, 5mC has a high content in viral DNA [Paramecium bursaria Chlorella virus 1]; N6-Methyladenine (i.e.6 mA, inhibits DNA scission by the enzyme, 10% content in viral DNA) [Chlorella virus Marburg]; N6-Methyladenine (i.e.6mA, inhibits DNA scission by the enzyme, high content in viral DNA) [Paramecium bursaria Chlorella virus 1]
KM: DNA cleavage kinetics [Paramecium bursaria Chlorella virus 1, Chlorella virus Marburg]
pH optimum: 8.5 (assay at) [Paramecium bursaria Chlorella virus 1, Chlorella virus Marburg]
Temperature optimum: 25 °C (assay at) [Paramecium bursaria Chlorella virus 1]; 30 °C (assay at) [Chlorella virus Marburg]
Cloning: expression in Saccharomyces cerevisiae strain JEL-1DELTAtop1 [Paramecium bursaria Chlorella virus 1, Chlorella virus Marburg]
Purification: recombinant viral enzyme from Saccharomyces cerevisiae strain JEL-1DELTAtop1 [Paramecium bursaria Chlorella virus 1, Chlorella virus Marburg]
Names used: Topoisomerase II [Paramecium bursaria Chlorella virus 1, Chlorella virus Marburg]

Dickey, J.S.; Choi, T.J.; Van Etten, J.L.; Osheroff, N. Chlorella virus Marburg topoisomerase II: high DNA cleavage activity as a characteristic of Chlorella virus type II enzymes (2005), Biochemistry, 44, 3899-3908.
Organisms: Chlorella virus Marburg, Paramecium bursaria chlorella virus
Protein: i.e. CVM-1 [Chlorella virus Marburg]; i.e. PBCV-1 [Paramecium bursaria chlorella virus]
Natural substrates and products: dsDNA + ATP + H2O -> ? (breakage, passage, decatenation, and rejoining of dsDNA, enzyme is required for conrol of DNA topology) [Paramecium bursaria chlorella virus]; dsDNA + ATP + H2O -> ? (breakage, passage, decatenation, and rejoining of dsDNA, enzyme is required for control of DNA topology) [Chlorella virus Marburg]
Substrates and products: dsDNA + ATP + H2O -> ? (breakage, passage, decatenation, and rejoining of dsDNA, very high DNA cleavage activity and high strand passage activity of the viral type enzyme, tight DNA binding, mapping of DNA cleavage sites) [Chlorella virus Marburg]; dsDNA + ATP + H2O -> ? (breakage, passage, decatenation, and rejoining of dsDNA, very high DNA cleavage activity of the viral type enzyme, mapping of DNA cleavage sites) [Paramecium bursaria chlorella virus]; kinetoplast DNA + ATP + H2O -> ? (breakage, passage, decatenation, and rejoining of kinetoplast DNA, kinetoplast DNA is isolated from Crithidia fasciculata) [Chlorella virus Marburg]; formation of a covalent enzyme-DNA complex is a prerequisite for activity, the intermediate can destabilize the genome [Chlorella virus Marburg, Paramecium bursaria chlorella virus]; negatively supercoiled pBR322 DNA + ATP + H2O -> ? (breakage, passage, and rejoining of negatively supercoiled pBR322 DNA) [Paramecium bursaria chlorella virus]; negatively supercoiled pBR322 DNA + ATP + H2O -> ? (breakage, passage, decatenation, and rejoining of negatively supercoiled pBR322 DNA) [Chlorella virus Marburg]
Cofactors: ATP (dependent on) [Paramecium bursaria chlorella virus]; ATP (dependent on, required for DNA relaxation and decatenation) [Chlorella virus Marburg]
Metals and ions: KCl [Chlorella virus Marburg, Paramecium bursaria chlorella virus]; Mg2+ (required for cleavage) [Chlorella virus Marburg, Paramecium bursaria chlorella virus]; NaCl [Paramecium bursaria chlorella virus]
Activators (+): amsacrine (weak activation of DNA cleavage at some sites) [Chlorella virus Marburg]; etoposide (weak activation of DNA cleavage at some sites) [Chlorella virus Marburg]
Inhibitors (-): amsacrine (weak inhibition of DNA cleavage at some sites, primarily inhibition of DNA ligation, low sensitivity for the drug) [Chlorella virus Marburg]; CP-115953 [Chlorella virus Marburg]; EDTA [Chlorella virus Marburg, Paramecium bursaria chlorella virus]; etoposide (weak inhibition of DNA cleavage at some sites, primarily inhibition of DNA ligation, low sensitivity for the drug) [Chlorella virus Marburg]
pH optimum: 8.5 (assay at) [Chlorella virus Marburg, Paramecium bursaria chlorella virus]
Temperature optimum: 25 °C (assay at) [Paramecium bursaria chlorella virus]
Temperature range: 30 °C (assay at) [Chlorella virus Marburg]
Cloning: expression in Saccharomyces cerevisiae strain JEL-1DELTAtop1 [Chlorella virus Marburg, Paramecium bursaria chlorella virus]
Names used: Topoisomerase II [Chlorella virus Marburg, Paramecium bursaria chlorella virus]

Hasinoff, B.B.; Wu, X.; Begleiter, A.; Guziec, L.J.; Guziec, F.Jr.; Giorgianni, A.; Yang, S.; Jiang, Y.; Yalowich, J.C. Structure-activity study of the interaction of bioreductive benzoquinone alkylating agents with DNA topoisomerase II (2006), Cancer Chemother. Pharmacol., 57, 221-233.
Organisms: Homo sapiens
Protein: isozyme IIalpha
Substrates and products: pBR322 DNA + ATP + H2O -> ? (decatenation, relaxation and cleavage of pBR322 DNA)
Cofactors: ATP (required for decatenation activity)
Metals and ions: KCl; Mg2+
Inhibitors (-): 1,4-hydroquinone (inhibition mechanism); benzoquinone (alkylating agent, inhibits isozyme IIalpha via DNA cross-linking, forms cysteine sulfhydryl adducts, inhibits cell growth in vivo, which is 10fold increased in absence of cysteine, quantitative structure-activity analysis, structure of DNA binding, overview, inhibition mechanism); benzoquinone mustard compounds (induce the formation of DNA-protein complexes, quantitative structure-activity analysis, inhibition mechanism, overview); EO9 (inhibition mechanism); etoposide; menadione (inhibition mechanism); IC50 values, overview
Localisation: nucleus
Source tissue: K-562 cell
pH optimum: 8 (assay at)
Temperature optimum: 37 °C (assay at)
Cloning: overexpression of isozyme IIalpha in Saccharomyces cerevisiae
Names used: DNA topoisomerase II

de Lucio, B.; Manuel, V.; Barrera-Rodriguez, R. Characterization of human NSCLC cell line with innate etoposide-resistance mediated by cytoplasmic localization of topoisomerase II alpha (2005), Cancer Sci., 96, 774-783.
Organisms: Homo sapiens
Substrates and products: theta-174 phage DNA + ATP + H2O -> ? (unknotting of theta-174 phage DNA)
Cofactors: ATP
Metals and ions: KCl; Mg2+
Inhibitors (-): camptothecin; doxorubicin; etoposide; cytoplasmic localization of the enzyme is a mechanism to confer drug resistance to cells, cytotoxic affects of drugs on different cell lines, overview; Teniposide
Localisation: cytoplasm (INER-37 cells); cytoplasmic localization of the enzyme is a mechanism to confer drug resistance to cells; nucleus
Source tissue: HeLa cell; INER-37 cell (non-small-cell lung cancer cell line, cell line with innate etoposide-resistance mediated by cytoplasmic localization of topoisomerase II alpha, 2 enzyme forms, a large and a small one, overview); INER-51/PSC-1 cell (lung cancer cell line); lung cancer cell line (VP-1 cell)
Subunits: x * 170000, HeLa cell enzyme, SDS-PAGE, x * 160000, large truncated INER-37 cell enzyme, SDS-PAGE, x * 65460, small INER-37 cell enzyme, SDS-PAGE
Molecular weight: 65460 Da (x * 170000, HeLa cell enzyme, SDS-PAGE, x * 160000, large truncated INER-37 cell enzyme, SDS-PAGE, x * 65460, small INER-37 cell enzyme, SDS-PAGE); 160000 Da (x * 170000, HeLa cell enzyme, SDS-PAGE, x * 160000, large truncated INER-37 cell enzyme, SDS-PAGE, x * 65460, small INER-37 cell enzyme, SDS-PAGE); 170000 Da (x * 170000, HeLa cell enzyme, SDS-PAGE, x * 160000, large truncated INER-37 cell enzyme, SDS-PAGE, x * 65460, small INER-37 cell enzyme, SDS-PAGE)
pH optimum: 7.5 (DNA unknotting assay at)
Temperature optimum: 37 °C (DNA unknotting assay at)
Application: medicine (the isozyme alpha is a target for many chemotherapeutic agents in clinical use)
Names used: topo II alpha; topoisomerase II alpha

Habermeyer, M.; Fritz, J.; Barthelmes, H.U.; Christensen, M.O.; Larsen, M.K.; Boege, F.; Marko, D. Anthocyanidins modulate the activity of human DNA topoisomerases I and II and affect cellular DNA integrity (2005), Chem. Res. Toxicol., 18, 1395-1404.
Organisms: Homo sapiens
Protein: two isozymes IIalpha and IIbeta
Substrates and products: DNA + ATP + H2O -> DNA + ADP + phosphate (decatenation of DNA)
Cofactors: ATP
Metals and ions: Mg2+
Inhibitors (-): 2-(4-hydroxy-3-methoxyphenyl)chromenylium-3,5,7-triol (anthocyanidin, inhibition of isozyme IIbeta decatenation activity); anthocyanidins (modulate the enzyme activity and affect cellular DNA integrity, high enzyme inhibition by anthocyanidins with vicinal hydroxyl groups like delphinidin or cyanidin, competitive to ethidium bromide in DNA intercalation); cyanidin (anthocyanidin, complete inhibition of enzyme, isozyme IIalpha and IIbeta, decatenation activity at 0.01 mM, no stabilization of the DNA-enzyme intermediate in contrast to topoisomerase poisons); delphinidin (anthocyanidin, complete inhibition of enzyme, isozyme IIalpha and IIbeta, decatenation activity at 0.01 mM, no stabilization of the DNA-enzyme intermediate in contrast to topoisomerase poisons); malvidin (anthocyanidin, inhibition of isozyme IIbeta decatenation activity); pelargonidin (anthocyanidin, inhibition of isozyme IIbeta decatenation activity)
Source tissue: HT-29 cell (colon adenocarcinoma cell line)
pH optimum: 7.9 (assay at)
Temperature optimum: 37 °C (assay at)
Names used: Topoisomerase II

Lindsey, R.H., Jr.; Bender, R.P.; Osheroff, N. Effects of benzene metabolites on DNA cleavage mediated by human topoisomerase II alpha: 1,4-hydroquinone is a topoisomerase II poison (2005), Chem. Res. Toxicol., 18, 761-770.
Organisms: Homo sapiens
Substrates and products: double-stranded DNA + ATP + H2O -> ? (ATP-dependent breakage, passage, and rejoining of double-stranded DNA)
Cofactors: ATP
Metals and ions: Ca2+ (required for DNA ligation); KCl (required for DNA binding)
Activators (+): 1,4-benzoquinone (a topoisomerase II poison in vivo and in vitro, enhances cleavage activity, inhibits ligation activity, at 0.025 mM, 1,4-hydroquinone has a higher inhibitory effect on ligation activity but a lower effect on cleavage activity compared to 1,4-benzoquinone); 1,4-hydroquinone (physiological precursor of 1,4-benzoquinone, a topoisomerase II poison, enhances cleavage activity, inhibits ligation activity, at 0.25 mM, alters the enzyme's cleavage site specificity, 1,4-hydroquinone has a higher inhibitory effect on ligation activity but a lower effect on cleavage activity compared to 1,4-benzoquinone)
Inhibitors (-): 1,4-benzoquinone (a topoisomerase II poison in vivo and in vitro, enhances cleavage activity, inhibits ligation activity, at 0.025 mM, 1,4-hydroquinone has a higher inhibitory effect on ligation activity but a lower effect on cleavage activity compared to 1,4-benzoquinone); 1,4-hydroquinone (physiological precursor of 1,4-benzoquinone, a topoisomerase II poison, enhances cleavage activity, inhibits ligation activity, at 0.25 mM, alters the enzyme's cleavage site specificity, 1,4-hydroquinone has a higher inhibitory effect on ligation activity but a lower effect on cleavage activity compared to 1,4-benzoquinone); etoposide
pH optimum: 7.9 (assay at)
Temperature optimum: 37 °C (assay at)
Names used: topoisomerase II alpha

Jahnz, M.; Medina, M.A.; Schwille, P. A novel homogenous assay for topoisomerase II action and inhibition (2005), ChemBioChem, 6, 920-926.
Organisms: Tequatrovirus T4
Natural substrates and products: increased expression of the enzyme causes neoplasia
Substrates and products: dsDNA + ATP + H2O -> ? (cleavage and religation of dsDNA)
Cofactors: ATP
Metals and ions: KCl; Mg2+
Inhibitors (-): m-AMSA (hydrochloride salt of amsacrine, topoisomerase poison); novobiocin (cumarin-based drug)
Specific activity: development and evaluation of a dual-color fluorescence cross-correlation spectroscopy in homogeneous solution for monitoring enzyme activity and inhibitory effect of compounds, overview
pH optimum: 7.6 (assay at)
Temperature optimum: 22 °C (assay at room temperature)
Application: pharmacology (the enzyme is a target for anticancer drug development)
Names used: Topoisomerase II; type II DNA topoisomerase

Kruczynski, A.; Barret, J.M.; Van Hille, B.; Chansard, N.; Astruc, J.; Menon, Y.; Duchier, C.; Creancier, L.; Hill, B.T. Decreased nucleotide excision repair activity and alterations of topoisomerase IIalpha are associated with the in vivo resistance of a P388 leukemia subline to F11782, a novel catalytic inhibitor of topoisomerases I and II (2004), Clin. Cancer Res., 10, 3156-3168.
Organisms: Mus musculus
Substrates and products: kinetoplast DNA + ATP + H2O -> ? (decatenation of kinetoplast DNA)
Cofactors: ATP
Metals and ions: Mg2+
Inhibitors (-): 1,3-bis(2-chloroethyl)-1-nitroso-urea (P388/F11782 cell enzyme, high inhibition); 5-fluorouracil (P388/F11782 cell enzyme, high inhibition); camptothecin (P388/F11782 cell enzyme, high inhibition); cisplatin (P388/F11782 cell enzyme, high inhibition); Colchicine (P388/F11782 cell enzyme, high inhibition); cyclophosphamide (P388/F11782 cell enzyme, high inhibition); etopophos (P388/F11782 cell enzyme, high inhibition); etoposide (P388/F11782 cell enzyme, low inhibition); F11782 (inhibition of the P388 cell enzyme, mechanism, in vitro resistance of the P388/F11782 cell enzyme to the inhibitor is not associated with a classic multidrug resistance profile, resistant cells show cross-resistance to merbarone and doxorubicin, resistance mechanism); irinotecan (P388/F11782 cell enzyme, high inhibition); methotrexate (P388/F11782 cell enzyme, low inhibition); mitoxanthrone (P388/F11782 cell enzyme, high inhibition); P388/F11782 cells, resistant to F11782, show cross-resistance to merbarone and doxorubicin; TAS-103 (P388/F11782 cell enzyme, low inhibition); Teniposide (P388/F11782 cell enzyme, high inhibition); topotecan (P388/F11782 cell enzyme, high inhibition); vinblastine (P388/F11782 cell enzyme, high inhibition); vinflunine (P388/F11782 cell enzyme, high inhibition); vinorelbine (P388/F11782 cell enzyme, high inhibition)
Specific activity: F11782-resistant cells show reduced enzyme amount and activity
Source tissue: P-388 cell (F11782-resistant P388 leukemia subline P388/F11782, development of the F11782-resistant subclone of P338 leukemia cell line, the cells show reduced enzyme amount and activity)
pH optimum: 8 (assay at)
Temperature optimum: 37 °C (assay at)
Cloning: DNA sequence determination and analysis of the P388/F11782 cell and the P338 cell enzymes
Names used: topoisomerase IIalpha

Jo, J.Y.; Gonzalez de Mejia, E.; Lila, M.A. Effects of grape cell culture extracts on human topoisomerase II catalytic activity and characterization of active fractions (2005), J. Agric. Food Chem., 53, 2489-2498.
Organisms: Homo sapiens
Substrates and products: supercoiled pRYG DNA + ATP + H2O -> ? (relaxation and cleavage of supercoiled pRYG DNA)
Cofactors: ATP
Metals and ions: KCl; Mg2+
Inhibitors (-): inhibitory effect of grape, a Vitis sp. hybrid, cell culture extract fractions on enzyme activity, the fractions contain flavonoids and stilbenes which might be responsible for the inhibition, extract analysis reveals several compounds, overview; quercetin; resveratrol
pH optimum: 8 (assay at)
Temperature optimum: 37 °C (assay at)
Names used: Topoisomerase II

Inoue, Y.; Sato, K.; Fujii, T.; Hirai, K.; Inoue, M.; Iyobe, S.; Mitsuhashi, S. Some properties of subunits of DNA gyrase from Pseudomonas aeruginosa PAO1 and its nalidixic acid-resistant mutant (1987), J. Bacteriol., 169, 2322-2325.
Organisms: Pseudomonas aeruginosa
Protein: strain PAO1 and a nalidixic acid-resistant mutant strain 10, genes nalA and nalB
Cofactors: ATP (required for activity)
Metals and ions: Ca2+ (divalent cation is required for activity, at 2-20 mM); Mg2+ (divalent cation is required for activity)
Inhibitors (-): Ciprofloxacin (IC50 for the wild-type enzyme is 0.008 mg/ml and 0.4 mg/ml for the mutant 10 enzyme); Nalidixic acid (IC50 for the wild-type enzyme and the mutant 10 enzyme is above 0.4 mg/ml, inhibits both the replication of DNA in growing cells and the supercoiling enzyme activity in vitro); Norfloxacin (IC50 for the wild-type enzyme is 0.017 mg/ml and 0.4 mg/ml for the mutant 10 enzyme); novobiocin (IC50 for the wild-type enzyme is 0.0002 mg/ml and 0.0004 mg/ml for the mutant 10 enzyme); ofloxacin (IC50 for the wild-type enzyme is 0.018 mg/ml and 0.4 mg/ml for the mutant 10 enzyme)
Variants: F116L (naturally occurring nalidixic acid-resistant mutant strain 10); construction of reconstituted enzymes consisting of wild-type subunit A and mutant subunit B and vice versa, the reconstituted enzymes with wild-type subunit A show wild-type inhibitor sensitivity, the ones with mutant subunit A show mutant inhibitor sensitivity
Subunits: tetramer (alpha2beta2)
pH optimum: 7.5 (assay at)
Temperature optimum: 37 °C (assay at)
Purification: subunits A and B from strain PAO1 and from the nalidixic acid-resistant mutant strain 10 by ammonium sulfate fractionation, dialysis, and heparin and novobiocin affinity chromatography
Names used: DNA gyrase

Vaughn, J.; Huang, S.; Wessel, I.; Sorensen, T.K.; Hsieh, T.; Jensen, L.H.; Jensen, P.B.; Sehested, M.; Nitiss, J.L. Stability of the topoisomerase II closed clamp conformation may influence DNA-stimulated ATP hydrolysis (2005), J. Biol. Chem., 280, 11920-11929.
Organisms: Homo sapiens, Saccharomyces cerevisiae
Protein: isozyme IIalpha [Homo sapiens]
Substrates and products: DNA + ATP -> ? (cleavage requires coupling to ATP hydrolysis) [Homo sapiens]; DNA + ATP + H2O -> DNA + ADP + phosphate (relaxation and cleavage of DNA, cleavage requires coupling to ATP hydrolysis) [Saccharomyces cerevisiae]; the enzyme performs ATP hydrolysis activity [Homo sapiens, Saccharomyces cerevisiae]
Cofactors: ATP (stability of the enzyme's closed clamp conformation may influence DNA-stimulated ATP hydrolysis) [Homo sapiens, Saccharomyces cerevisiae]
Metals and ions: KCl [Homo sapiens, Saccharomyces cerevisiae]; Mg2+ [Homo sapiens, Saccharomyces cerevisiae]; NaCl [Homo sapiens, Saccharomyces cerevisiae]
Activators (+): DNA (stability of the enzyme's closed clamp conformation may influence DNA-stimulated ATP hydrolysis) [Homo sapiens, Saccharomyces cerevisiae]
Inhibitors (-): ADP (traps the wild-type enzyme in the closed clamp formation, which shows no ATPase activity) [Homo sapiens]; ADP (traps the wild-type enzyme in the closed clamp formation, which shows no ATPAse hydrolysis activity) [Saccharomyces cerevisiae]; bisdioxopiperazine (inhibits the ATPase activity of the wild-type enzyme) [Homo sapiens, Saccharomyces cerevisiae]; sodium orthovanadate (inhibits the ATPase activity of the wild-type enzyme, 50% inhibition at 0.005 mM, traps the enzyme in a salt-stable closed conformation, i.e. the closed clamp, no inhibition of mutant Y50F) [Homo sapiens]; sodium orthovanadate (noncompetitive, formation of a ternary enzyme-ADP-vanadate complex, inhibits the ATPase activity of the wild-type enzyme, traps the enzyme in a salt-stable closed conformation, i.e. the closed clamp, no inhibition of mutant Y28F) [Saccharomyces cerevisiae]
KM: ATP hydrolysis kinetics for wild-type and Y28F mutant enzyme [Saccharomyces cerevisiae]; ATP hydrolysis kinetics for wild-type and Y50F mutant enzyme [Homo sapiens]; 0.2 mM for ATP (pH 7.7, 30°C, recombinant Y28F mutant enzyme) [Saccharomyces cerevisiae]; 0.3 mM for ATP (pH 7.7, 30°C, recombinant wild-type enzyme) [Saccharomyces cerevisiae]; 0.3 mM for ATP (pH 7.7, 30°C, recombinant Y50F mutant enzyme) [Homo sapiens]; 0.5 mM for ATP (pH 7.7, 30°C, recombinant wild-type enzyme) [Homo sapiens]
kcat: 0.5 s-1 for ATP (pH 7.7, 30°C, recombinant wild-type or Y50F mutant enzyme, in absence of DNA) [Homo sapiens]; 1 s-1 for ATP (pH 7.7, 30°C, recombinant Y50F mutant enzyme, in absence of DNA) [Saccharomyces cerevisiae]; 1.1 s-1 for ATP (pH 7.7, 30°C, recombinant wild-type enzyme, in absence of DNA) [Saccharomyces cerevisiae]; 1.2 s-1 for ATP (pH 7.7, 30°C, recombinant Y50F mutant enzyme, in presence of DNA) [Saccharomyces cerevisiae]; 1.5 s-1 for ATP (pH 7.7, 30°C, recombinant Y50F mutant enzyme, in presence of DNA) [Homo sapiens]; 3.6 s-1 for ATP (pH 7.7, 30°C, recombinant wild-type enzyme, in presence of DNA) [Homo sapiens, Saccharomyces cerevisiae]
Localisation: nucleus [Homo sapiens, Saccharomyces cerevisiae]
Variants: Y28F (site-directed mutagenesis, mutation of an ATP hydrolysis domain residue of a bisdioxopiperazine- and sodium orthovanadate-resistant mutant enzyme, mutant shows reduced DNA-dependent ATP-hydrolysis activity without affecting the relaxation activity of the enzyme, no formation of the closed clamp conformation with vanadate or ADP, but with ADP-PNP) [Saccharomyces cerevisiae]; Y50F (site-directed mutagenesis, mutation of an ATP hydrolysis domain residue of a bisdioxopiperazine- and sodium orthovanadate-resistant mutant enzyme, mutant shows reduced DNA-dependent ATP-hydrolysis activity without affecting the relaxation activity of the enzyme, no formation of the closed clamp conformation with vanadate or ADP, but with ADP-PNP) [Homo sapiens]
Subunits: stability of the enzyme's closed clamp conformation may influence DNA-stimulated ATP hydrolysis [Homo sapiens, Saccharomyces cerevisiae]
pH optimum: 7.7 (assay at, ATP hydrolysis assay) [Homo sapiens]; 8 (assay at, DNA relaxation assay) [Homo sapiens, Saccharomyces cerevisiae]
Temperature optimum: 30 °C (assay at) [Homo sapiens, Saccharomyces cerevisiae]
Cloning: overexpression of wild-type and mutant enzyme in yeast JELt1 cells [Homo sapiens, Saccharomyces cerevisiae]
Names used: Top2 [Homo sapiens, Saccharomyces cerevisiae]; Top2alpha [Homo sapiens]; Topoisomerase II [Homo sapiens, Saccharomyces cerevisiae]; topoisomerase IIalpha [Homo sapiens]